Reaction: Phosphatidylethanolamine(16:0/16:1(9Z)) (MNXM1093846) + 1,2-Diacyl-sn-glycerol (dihexadec-9-enoyl, n-C16:1) (MNXM3774) = Triacylglycerol (16:1(9Z)/16:1(9Z)/16:1(9Z)) (MNXM1094195) + 1-hexadecanoyl-sn-glycero-3-phosphoethanolamine (MNXM32511)
Not balanced or not checked.
Compounds:
- Phosphatidylethanolamine(16:0/16:1(9Z)) (MNXM1093846; biggM:pe1601619Z)
- 1,2-Diacyl-sn-glycerol (dihexadec-9-enoyl, n-C16:1) (MNXM3774; biggM:12dgr161), C35H64O5, charge 0, SMILES CCCCCCC=CCCCCCCCC(=O)OCC(CO)OC(=O)CCCCCCCC=CCCCCCC
- Triacylglycerol (16:1(9Z)/16:1(9Z)/16:1(9Z)) (MNXM1094195; biggM:tag1619Z1619Z1619Z)
- 1-hexadecanoyl-sn-glycero-3-phosphoethanolamine (MNXM32511; chebi:73004), C21H44NO7P, charge 0, SMILES CCCCCCCCCCCCCCCC(=O)OC[C@@H](O)COP(=O)([O-])OCC[NH3+]

The same reaction in each source database:
- BiGG: 1-Acyl-sn-glycero-3-phosphoethanolamine (n-C16:0) + Triacylglycerol (16:1(9Z)/16:1(9Z)/16:1(9Z)) = 1,2-Diacyl-sn-glycerol (dihexadec-9-enoyl, n-C16:1) + Phosphatidylethanolamine(16:0/16:1(9Z))

Names: Phospholipid: diacylglycerol acyltransferase (16:1(9Z)/16:1(9Z)/16:1(9Z))

Source identifiers: BiGG PLDAGAT_HDE_HDE_HDE_PE_10_c
MetaNetX MNXR161380
